MAPKAPK2: pathway-derived functional interactions
Reactome functional interaction network. Organism: Homo sapiens.

MAPKAPK2 acts on [activation, catalysis] CREB1, HSPB1, SRF.
MAPKAPK2 acts on [activation] CDC25B, ETV1, LSP1, TH, TSC2, YWHAZ.
MAPKAPK2 acts on [catalysis] ALOX5, HSF1, RIPK1, TNPO1, TRADD, TRAF2, ZFP36, ZFP36L1.
MAPKAPK2 is acted on by [activation, catalysis, same complex, same reaction, shared input] MAPK14.
MAPKAPK2 is acted on by [activation, catalysis, same complex, shared input] MAPK11.
MAPKAPK2 is acted on by [activation] IL1A.
MAPKAPK2 is acted on by [catalysis, same reaction] MAPK3.
MAPKAPK2 is acted on by [catalysis] MAP2K3, MAP2K6, MAPK15, MAPK6, MAPK7.
MAPKAPK2 is functionally linked, without direction, to [same complex, shared input] TCF3.